Organism: Parabacteroides distasonis (strain ATCC 8503 / DSM 20701 / CIP 104284 / JCM 5825 / NCTC 11152)

Sub-pathway: N(2)-formyl-N(1)-(5-phospho-D-ribosyl)glycinamide from N(1)-(5-phospho-D-ribosyl)glycinamide (formate route)
Step 1 of 1: Formate-dependent phosphoribosylglycinamide formyltransferase, gene purT (BDI_3578), UniProt A6LHW2, EC 6.3.1.21
  N(1)-(5-phospho-beta-D-ribosyl)glycinamide + formate + ATP => N(2)-formyl-N(1)-(5-phospho-beta-D-ribosyl)glycinamide + ADP + phosphate + H(+) [RHEA:24829]
  Function: Involved in the de novo purine biosynthesis. Catalyzes the transfer of formate to 5-phospho-ribosyl-glycinamide (GAR), producing 5-phospho-ribosyl-N-formylglycinamide (FGAR). Formate is provided by PurU via hydrolysis of 10-formyl-tetrahydrofolate.
  Evidence for the pathway: by sequence model

Pathway: IMP biosynthesis via de novo pathway (purine metabolism) in Parabacteroides distasonis (strain ATCC 8503 / DSM 20701 / CIP 104284 / JCM 5825 / NCTC 11152).
